trans-3-Chloro-2-propene-1-ol (cpd04015) in ModelSEED biochemistry

formula C3H5ClO, charge 0, mass 92.0; SMILES OC/C=C/Cl; InChIKey HJGHXDNIPAWLLE-OWOJBTEDSA-N

Synonyms: trans-3-Chloroallyl alcohol

KEGG C06611

Formed in:
- H2O + trans-1,3-Dichloropropene <=> H+ + Cl- + trans-3-Chloro-2-propene-1-ol (rxn03668, EC 3.8.1.5)
Consumed in:
- trans-3-Chloro-2-propene-1-ol => 2 H+ + 3-Chloroallyl aldehyde (rxn03548, EC 1.1.1.1)
- NAD + trans-3-Chloro-2-propene-1-ol <=> NADH + H+ + 3-Chloroallyl aldehyde (rxn14054, EC 1.1.1.1)
- trans-3-Chloro-2-propene-1-ol <=> 2 H+ + 3-Chloroallyl aldehyde (rxn34308)